MNXR202803: reaction in the MetaNetX namespace

Reaction: 9-cis-retinol (MNXM1363775) + a fatty acyl-CoA (MNXM1371183) = 9-cis-retinyl ester (MNXM1561274) + CoA (MNXM727276)
Not balanced or not checked.

The same reaction in each source database:
- Rhea 78263: 9-cis-retinol + a fatty acyl-CoA = 9-cis-retinyl ester + CoA
